Reaction catalysed:
- 3-hydroxy-L-glutamate + H(+) = 4-amino-3-hydroxybutanoate + CO2
Rhea reactions: 3-hydroxy-L-glutamate + H(+) = 4-amino-3-hydroxybutanoate + CO2 (RHEA:14073)

This is EC 4.1.1.16, hydroxyglutamate decarboxylase.
Other names: 3-hydroxy-L-glutamate 1-carboxy-lyase
Class: Lyases (EC 4.-.-.-) > Carbon-carbon lyases (EC 4.1.-.-) > Carboxy-lyases (EC 4.1.1.-)
